Working model for the SULF2‐LAPTM4B‐dependent autophagic pathway in HCC cells
Induction of Lysosome‐associated Protein Transmembrane 4 Beta via Sulfatase 2 Enhances Autophagic Flux in Liver Cancer Cells. Yeonjung Ha, et al. Hepatol Commun. 2019 Nov;3(11):1520-1543. PMC6824075, F10

Working model for the SULF2‐LAPTM4B‐dependent autophagic pathway in HCC cells. Abbreviations: HCC, hepatocellular carcinoma; LAPTM4B, lysosome‐associated protein transmembrane 4 beta; SULF2, sulfatase 2.

Text mining of the figure suggests these Homo sapiens genes: SULF2, LAPTM4B, NDUFA13
